# Frizzled-6 (gene FZD6, UniProt O60353, HMDBP07702, locus 8q22.3-q23.1); also called Fz-6, hFz6

Organism: Homo sapiens
Location: Membrane; Multi-pass membrane protein
General function: Involved in cell surface receptor linked signaling pathway
Specific function: Receptor for Wnt proteins. Most of frizzled receptors are coupled to the beta-catenin canonical signaling pathway, which leads to the activation of disheveled proteins, inhibition of GSK- 3 kinase, nuclear accumulation of beta-catenin and activation of Wnt target genes. A second signaling pathway involving PKC and calcium fluxes has been seen for some family members, but it is not yet clear if it represents a distinct pathway or if it can be integrated in the canonical pathway, as PKC seems to be required for Wnt-mediated inactivation of GSK-3 kinase. Both pathways seem to involve interactions with G-proteins. May be involved in transduction and intercellular transmission of polarity information during tissue morphogenesis and/or in differentiated tissues
Domains: Fz (PF01392), Frizzled (PF01534)

## Associated metabolites
Calcium

## Gene Ontology
Component: cell part; membrane
Function: molecular transducer activity; signal transducer activity; receptor activity; transmembrane receptor activity
Process: signaling; signaling pathway; cell surface receptor linked signaling pathway

## References
PMID 15489334, PMID 18669648, PMID 17974005, PMID 11707601, PMID 9480858